Kinetic measurements of one enzymatic reaction
Candida albicans: glucan 1,3-beta-glucosidase (EC 3.2.1.58), XOG1 (P29717). Source: Hydrolase and transferase activities of the beta-1,3-exoglucanase of Candida albicans (PMID 10469155).
  - forward direction; rate law Michaelis-Menten; pH 5.6, 30 °C; kcat/Km(Laminarihexaose) 3.53e+04 M^-1 s^-1, Km(Laminarihexaose) 0.0027 M, concentration(Laminarihexaose) 0.0002 to 0.008 M, kcat 106 s^-1

Reaction: H2O + Laminarihexaose <-> beta-D-Glucose + Laminaripentaose (SABIO-RK)
MetaNetX Reaction: MNXR172430